EC 2.7.7.101: DNA primase DnaG

Reaction catalysed:
- ssDNA + n NTP = ssDNA/pppN(pN)n-1 hybrid + (n-1) diphosphate
Comments:
- The enzyme catalyzes the synthesis of short RNA sequences that are used as primers for EC 2.7.7.7, DNA-directed DNA polymerase.
- It is found in bacteria and archaea.
- The latter also have a second primase system (EC 2.7.7.102).
Class: Transferases (EC 2.-.-.-) > Transferring phosphorus-containing groups (EC 2.7.-.-) > Nucleotidyltransferases (EC 2.7.7.-)
Cofactors recorded on its proteins: Mg(2+) (123), Zn(2+) (62), Mn(2+) (1), Ca(2+) (1), Ba(2+) (1)

Swiss-Prot proteins (123 in 123 organisms):
- Aeropyrum pernix (strain ATCC 700893 / DSM 11879 / JCM 9820 / NBRC 100138 / K1): dnaG (Q9YA42)
- Aquifex aeolicus (strain VF5): dnaG (O67465)
- Archaeoglobus fulgidus (strain ATCC 49558 / DSM 4304 / JCM 9628 / NBRC 100126 / VC-16): dnaG (O28380)
- Bacillus subtilis (strain 168): dnaG (P05096)
- Borreliella burgdorferi (strain ATCC 35210 / DSM 4680 / CIP 102532 / B31) (Borrelia burgdorferi): dnaG (O51653)
- Buchnera aphidicola subsp. Acyrthosiphon pisum (strain APS) (Acyrthosiphon pisum symbiotic bacterium): dnaG (P57164)
- Buchnera aphidicola subsp. Baizongia pistaciae (strain Bp): dnaG (Q89B09)
- Buchnera aphidicola subsp. Schizaphis graminum (strain Sg): dnaG (P32000)
- Caldivirga maquilingensis (strain ATCC 700844 / DSM 13496 / JCM 10307 / IC-167): dnaG (A8MA86)
- Campylobacter jejuni subsp. jejuni serotype O:2 (strain ATCC 700819 / NCTC 11168): dnaG (Q9PM37)
- Chlamydia muridarum (strain MoPn / Nigg): dnaG (Q9PLC9)
- Chlamydia pneumoniae (Chlamydophila pneumoniae): dnaG (Q9Z6W4)
- Chlamydia trachomatis serovar D (strain ATCC VR-885 / DSM 19411 / UW-3/Cx): dnaG (O84799)
- Clostridium acetobutylicum (strain ATCC 824 / DSM 792 / JCM 1419 / IAM 19013 / LMG 5710 / NBRC 13948 / NRRL B-527 / VKM B-1787 / 2291 / W): dnaG (P33655)
- Deinococcus radiodurans (strain ATCC 13939 / DSM 20539 / JCM 16871 / CCUG 27074 / LMG 4051 / NBRC 15346 / NCIMB 9279 / VKM B-1422 / R1): dnaG (Q9RWR5)
- Desulfurococcus amylolyticus (strain DSM 18924 / JCM 16383 / VKM B-2413 / 1221n) (Desulfurococcus kamchatkensis): dnaG (B8D687)
- Enterococcus faecalis (strain ATCC 700802 / V583): dnaG (P52308)
- Escherichia coli: mobA (P07112)
- Escherichia coli (strain K12): dnaG (P0ABS5)
- Escherichia coli O157:H7: dnaG (P0ABS6)
- Escherichia coli O6:H1 (strain CFT073 / ATCC 700928 / UPEC): dnaG (Q8FDG5)
- Geobacillus stearothermophilus (Bacillus stearothermophilus): dnaG (Q9X4D0)
- Haemophilus influenzae (strain ATCC 51907 / DSM 11121 / KW20 / Rd): dnaG (Q08346)
- Halalkalibacterium halodurans (strain ATCC BAA-125 / DSM 18197 / FERM 7344 / JCM 9153 / C-125) (Bacillus halodurans): dnaG (Q9KD44)
- Haloarcula marismortui (strain ATCC 43049 / DSM 3752 / JCM 8966 / VKM B-1809) (Halobacterium marismortui): dnaG (Q5V1H7)
- Halobacterium salinarum (strain ATCC 29341 / DSM 671 / R1): dnaG (B0R6C7)
- Halobacterium salinarum (strain ATCC 700922 / JCM 11081 / NRC-1) (Halobacterium halobium): dnaG (Q9HP65)
- Halorubrum lacusprofundi (strain ATCC 49239 / DSM 5036 / JCM 8891 / ACAM 34): dnaG (B9LR58)
- Helicobacter pylori (strain ATCC 700392 / 26695) (Campylobacter pylori): dnaG (P56064)
- Helicobacter pylori (strain J99 / ATCC 700824) (Campylobacter pylori J99): dnaG (Q9ZN49)
- Hyperthermus butylicus (strain DSM 5456 / JCM 9403 / PLM1-5): dnaG (A2BL78)
- Ignicoccus hospitalis (strain KIN4/I / DSM 18386 / JCM 14125): dnaG (A8A8J3)
- Lactococcus lactis subsp. lactis (strain IL1403) (Streptococcus lactis): dnaG (Q04505)
- Legionella pneumophila: dnaG (P71481)
- Listeria innocua serovar 6a (strain ATCC BAA-680 / CLIP 11262): dnaG (Q92BQ5)
- Listeria monocytogenes serovar 1/2a (strain ATCC BAA-679 / EGD-e): dnaG (P47762)
- Metallosphaera sedula (strain ATCC 51363 / DSM 5348 / JCM 9185 / NBRC 15509 / TH2): dnaG (A4YIP0)
- Methanobrevibacter smithii (strain ATCC 35061 / DSM 861 / OCM 144 / PS): dnaG (A5UKA4)
- Methanocaldococcus jannaschii (strain ATCC 43067 / DSM 2661 / JAL-1 / JCM 10045 / NBRC 100440) (Methanococcus jannaschii): dnaG (Q58603)
- Methanocella arvoryzae (strain DSM 22066 / NBRC 105507 / MRE50): dnaG (Q0W793)
- Methanococcoides burtonii (strain DSM 6242 / NBRC 107633 / OCM 468 / ACE-M): dnaG (Q12V67)
- Methanococcus aeolicus (strain ATCC BAA-1280 / DSM 17508 / OCM 812 / Nankai-3): dnaG (A6UV02)
- Methanococcus maripaludis (strain C5 / ATCC BAA-1333): dnaG (A4FWP8)
- Methanococcus maripaludis (strain C6 / ATCC BAA-1332): dnaG (A9AA28)
- Methanococcus maripaludis (strain C7 / ATCC BAA-1331): dnaG (A6VGM3)
- Methanococcus maripaludis (strain DSM 14266 / JCM 13030 / NBRC 101832 / S2 / LL): dnaG (Q6LXR3)
- Methanococcus vannielii (strain ATCC 35089 / DSM 1224 / JCM 13029 / OCM 148 / SB): dnaG (A6UPT0)
- Methanocorpusculum labreanum (strain ATCC 43576 / DSM 4855 / Z): dnaG (A2SQD1)
- Methanoculleus marisnigri (strain ATCC 35101 / DSM 1498 / JR1): dnaG (A3CUA0)
- Methanopyrus kandleri (strain AV19 / DSM 6324 / JCM 9639 / NBRC 100938): dnaG (Q8TXP3)
- Methanoregula boonei (strain DSM 21154 / JCM 14090 / 6A8): dnaG (A7I6K3)
- Methanosarcina acetivorans (strain ATCC 35395 / DSM 2834 / JCM 12185 / C2A): dnaG (Q8TH87)
- Methanosarcina barkeri (strain Fusaro / DSM 804): dnaG (Q46DW1)
- Methanosarcina mazei (strain ATCC BAA-159 / DSM 3647 / Goe1 / Go1 / JCM 11833 / OCM 88) (Methanosarcina frisia): dnaG (Q8PXC6)
- Methanosphaera stadtmanae (strain ATCC 43021 / DSM 3091 / JCM 11832 / MCB-3): dnaG (Q2NEM0)
- Methanosphaerula palustris (strain ATCC BAA-1556 / DSM 19958 / E1-9c): dnaG (B8GFL8)
- Methanospirillum hungatei JF-1 (strain ATCC 27890 / DSM 864 / NBRC 100397 / JF-1): dnaG (Q2FLB2)
- Methanothermobacter thermautotrophicus (strain ATCC 29096 / DSM 1053 / JCM 10044 / NBRC 100330 / Delta H) (Methanobacterium thermoautotrophicum): dnaG (O26977)
- Methanothrix thermoacetophila (strain DSM 6194 / JCM 14653 / NBRC 101360 / PT) (Methanosaeta thermophila): dnaG (A0B738)
- Mycobacterium bovis (strain ATCC BAA-935 / AF2122/97): dnaG (P63963)
- Mycobacterium leprae (strain TN): dnaG (Q9CCG2)
- Mycobacterium tuberculosis (strain ATCC 25618 / H37Rv): dnaG (P9WNW1)
- Mycobacterium tuberculosis (strain CDC 1551 / Oshkosh): dnaG (P9WNW0)
- Mycolicibacterium smegmatis (strain ATCC 700084 / mc(2)155) (Mycobacterium smegmatis): dnaG (O52200)
- Mycoplasmoides genitalium (strain ATCC 33530 / DSM 19775 / NCTC 10195 / G37) (Mycoplasma genitalium): dnaG (P47492)
- Mycoplasmoides pneumoniae (strain ATCC 29342 / M129 / Subtype 1) (Mycoplasma pneumoniae): dnaG (P75426)
- Mycoplasmopsis pulmonis (strain UAB CTIP) (Mycoplasma pulmonis): dnaG (Q98QB3)
- Myxococcus xanthus: dnaG (P50070)
- Nanoarchaeum equitans (strain Kin4-M): dnaG (Q74MB1)
- Natronomonas pharaonis (strain ATCC 35678 / DSM 2160 / CIP 103997 / JCM 8858 / NBRC 14720 / NCIMB 2260 / Gabara) (Halobacterium pharaonis): dnaG (Q3INE3)
- Neisseria meningitidis serogroup A / serotype 4A (strain DSM 15465 / Z2491): dnaG (P57028)
- Neisseria meningitidis serogroup B (strain ATCC BAA-335 / MC58): dnaG (P57029)
- Pasteurella multocida (strain Pm70): dnaG (Q9CLI9)
- Picrophilus torridus (strain ATCC 700027 / DSM 9790 / JCM 10055 / NBRC 100828 / KAW 2/3): dnaG (Q6L1F0)
- Pseudomonas aeruginosa (strain ATCC 15692 / DSM 22644 / CIP 104116 / JCM 14847 / LMG 12228 / 1C / PRS 101 / PAO1): dnaG (Q9I5W0)
- Pseudomonas putida (Arthrobacter siderocapsulatus): dnaG (P0A119)
- Pseudomonas putida (strain ATCC 47054 / DSM 6125 / CFBP 8728 / NCIMB 11950 / KT2440): dnaG (P0A118)
- Pyrobaculum aerophilum (strain ATCC 51768 / DSM 7523 / JCM 9630 / CIP 104966 / NBRC 100827 / IM2): dnaG (Q8ZVU9)
- Pyrobaculum arsenaticum (strain DSM 13514 / JCM 11321 / PZ6): dnaG (A4WM20)
- Pyrobaculum calidifontis (strain DSM 21063 / JCM 11548 / VA1): dnaG (A3MV08)
- Pyrobaculum islandicum (strain DSM 4184 / JCM 9189 / GEO3): dnaG (A1RT54)
- Pyrobaculum neutrophilum (strain DSM 2338 / JCM 9278 / NBRC 100436 / V24Sta) (Thermoproteus neutrophilus): dnaG (B1Y919)
- Pyrococcus abyssi (strain GE5 / Orsay): dnaG (Q9V1F2)
- Pyrococcus furiosus (strain ATCC 43587 / DSM 3638 / JCM 8422 / Vc1): dnaG (Q8U076)
- Pyrococcus horikoshii (strain ATCC 700860 / DSM 12428 / JCM 9974 / NBRC 100139 / OT-3): dnaG (O59362)
- Rickettsia bellii (strain RML369-C): dnaG (Q1RKH8)
- Rickettsia conorii (strain ATCC VR-613 / Malish 7): dnaG (Q92FZ7)
- Rickettsia felis (strain ATCC VR-1525 / URRWXCal2) (Rickettsia azadi): dnaG (Q4UJT0)
- Rickettsia prowazekii (strain Madrid E): dnaG (P30103)
- Rickettsia typhi (strain ATCC VR-144 / Wilmington): dnaG (Q68VQ4)
- Saccharolobus islandicus (strain L.S.2.15 / Lassen #1) (Sulfolobus islandicus): dnaG (C3MJP0)
- Saccharolobus islandicus (strain M.14.25 / Kamchatka #1) (Sulfolobus islandicus): dnaG (C3MYZ8)
- Saccharolobus islandicus (strain M.16.27) (Sulfolobus islandicus): dnaG (C3N047)
- Saccharolobus islandicus (strain M.16.4 / Kamchatka #3) (Sulfolobus islandicus): dnaG (C4KJ86)
- Saccharolobus islandicus (strain Y.G.57.14 / Yellowstone #1) (Sulfolobus islandicus): dnaG (C3N8R1)
- Saccharolobus islandicus (strain Y.N.15.51 / Yellowstone #2) (Sulfolobus islandicus): dnaG (C3NMQ7)
- Saccharolobus solfataricus (strain ATCC 35092 / DSM 1617 / JCM 11322 / P2) (Sulfolobus solfataricus): dnaG (P95980)
- Salmonella typhimurium (strain LT2 / SGSC1412 / ATCC 700720): dnaG (P07362)
- Shigella flexneri: dnaG (P0ABS7)
- Staphylococcus aureus: dnaG (O05338)
- Staphylococcus aureus (strain COL): dnaG (Q5HFJ8)
- Staphylococcus aureus (strain MRSA252): dnaG (Q6GGD7)
- Staphylococcus aureus (strain MSSA476): dnaG (Q6G904)
- Staphylococcus aureus (strain MW2): dnaG (Q8NWB7)
- Staphylococcus aureus (strain Mu50 / ATCC 700699): dnaG (P63964)
- Staphylococcus aureus (strain N315): dnaG (P63965)
- Staphylococcus epidermidis (strain ATCC 12228 / FDA PCI 1200): dnaG (Q8CP23)
- Staphylococcus epidermidis (strain ATCC 35984 / DSM 28319 / BCRC 17069 / CCUG 31568 / BM 3577 / RP62A): dnaG (Q5HNY6)
- Staphylothermus marinus (strain ATCC 43588 / DSM 3639 / JCM 9404 / F1): dnaG (A3DMX9)
- Streptomyces coelicolor (strain ATCC BAA-471 / A3(2) / M145): dnaG (Q9S1N4)
- Sulfolobus acidocaldarius (strain ATCC 33909 / DSM 639 / JCM 8929 / NBRC 15157 / NCIMB 11770): dnaG (Q4JCH7)
- Sulfurisphaera tokodaii (strain DSM 16993 / JCM 10545 / NBRC 100140 / 7) (Sulfolobus tokodaii): dnaG (Q96YV2)
- Synechococcus elongatus (strain ATCC 33912 / PCC 7942 / FACHB-805) (Anacystis nidulans R2): dnaG (P74893)
- Synechocystis sp. (strain ATCC 27184 / PCC 6803 / Kazusa): dnaG (P74143)
- Thermococcus gammatolerans (strain DSM 15229 / JCM 11827 / EJ3): dnaG (C5A1K9)
- Thermococcus kodakarensis (strain ATCC BAA-918 / JCM 12380 / KOD1) (Pyrococcus kodakaraensis (strain KOD1)): dnaG (Q5JH14)
- Thermococcus onnurineus (strain NA1): dnaG (B6YSY6)
- Thermofilum pendens (strain DSM 2475 / Hrk 5): dnaG (A1RXH8)
- Thermoplasma acidophilum (strain ATCC 25905 / DSM 1728 / JCM 9062 / NBRC 15155 / AMRC-C165): dnaG (Q9HLX7)
- Thermoplasma volcanium (strain ATCC 51530 / DSM 4299 / JCM 9571 / NBRC 15438 / GSS1): dnaG (Q97CE5)
- Thermotoga maritima (strain ATCC 43589 / DSM 3109 / JCM 10099 / NBRC 100826 / MSB8): dnaG (Q9X1G3)
- Treponema pallidum (strain DSM 117211 / Nichols): dnaG (O83505)
- Ureaplasma parvum serovar 3 (strain ATCC 700970): dnaG (Q9PPZ6)
